Relations of Homo sapiens SOCS1 in PhosphoSitePlus, through Pathway Commons

SOCS1 has its phosphorylation controlled by BLK [PMID 31101761]; LYN [PMID 31101761]; SRC [PMID 31101761]; YES1 [PMID 31101761].